Working model of the FGF21 regulatory pathway under leucine deprivation
FGF21 mediates the lipid metabolism response to amino acid starvation. Ana Luísa De Sousa-Coelho, et al. J Lipid Res. 2013 Jul;54(7):1786-1797. PMC3679382, F8

Text mining of the figure suggests these Homo sapiens genes: EIF2A, ATF4, FGF21, UCP1, DIO2, FAS
